Aldosterone (cpd01228) in ModelSEED biochemistry

formula C21H28O5, charge 0, mass 360.0; SMILES C[C@]12CCC(=O)C=C1CC[C@@H]1[C@@H]2[C@@H](O)C[C@]2(C=O)[C@@H](C(=O)CO)CC[C@@H]12; InChIKey PQSUYGKTWSAVDQ-ZVIOFETBSA-N

Synonyms: (+)-aldosterone; (11beta)-11,21-dihydroxy-3,20-dioxopregn-4-en-18-al; 11beta,21-Dihydroxy-3,20-dioxo-4-pregnen-18-al; 11beta,21-dihydroxy-3,20-dioxopregn-4-en-18-al

KEGG C01780; MetaCyc ALDOSTERONE; ChEBI 27584; BiGG aldstrn

Formed in:
- 18-Hydroxycorticosterone + A <=> 2 H+ + Aldosterone + AH2 (rxn06352)
- 11beta,21-Dihydroxy-3,20-oxo-5beta-pregnan-18-al + A <=> Aldosterone + AH2 (rxn06463)
- O2 + 18-Hydroxycorticosterone + Reduced adrenodoxin <=> 2 H2O + Aldosterone + Oxidized adrenodoxin (rxn11980, EC 1.14.15.4, 1.14.15.5)
- 3 O2 + DOC + 3 Reduced adrenodoxin <=> 4 H2O + Aldosterone + 3 Oxidized adrenodoxin (rxn14247, EC 1.14.15.4)
- NADPH + O2 + H+ + 18-Hydroxycorticosterone => 2 H2O + NADP + Aldosterone (rxn26990, EC 1.14.15.5)
- O2 + 2 H+ + 18-Hydroxycorticosterone + 2 Reduced-adrenal-ferredoxins <=> 2 H2O + Aldosterone + 2 Oxidized-adrenal-ferredoxins (rxn41844, EC 1.14.15.5)
- O2 + 2 H+ + 18-Hydroxycorticosterone + 2 Reduced adrenodoxin <=> 2 H2O + Aldosterone + 2 Oxidized adrenodoxin (rxn53015)
Consumed in:
- NADPH + H+ + Aldosterone <=> NADP + 11beta,21-Dihydroxy-3,20-oxo-5beta-pregnan-18-al (rxn02636, EC 1.3.1.3)
- Aldosterone <=> Aldosterone hemiacetal (rxn15879)